3-isobutanoyl-1-(2-oxo-3-(4-phenoxyphenoxy)propyl)indole-5-carboxylic acid
organism not stated, Comparative Toxicogenomics Database, MeSH C551617

3-isobutanoyl-1-(2-oxo-3-(4-phenoxyphenoxy)propyl)indole-5-carboxylic acid results in decreased activity of protein:
- PLA2G4A (PMID 24120545)
